Text mining of the figure suggests these Homo sapiens genes: TLR3, TLR9, TLR7, MYD88, TBK1, IRF3, IRF7
Text mining of the figure suggests these Mus musculus genes: Tlr3, Tlr9, Tlr7, Myd88, Tbk1, Irf3, Irf7

Caption: Induction of innate immune response by viral infection. Induction of IFN and pro-inflammatory cytokines is mainly initiated by the recognition of several viral components in mammalian cells. RIG-like receptors such as RIG-I and MDA5 (cytoplasmic sensors) recognize viral-specific double strand RNA, and then the IPS-1-mediated signaling pathway is activated. On the other hand, Toll-like receptors such as TLR9, TLR7 and TLR3 (endosomal sensors) recognize viral DNA, RNA and replicative intermediate double strand RNA, and then a TRIF- or Myd88-mediated signaling pathway is activated. Finally, these pathways trigger the activation of transcription factors such as NF-κB and IRF3 or IRF7, followed by the production of inflammatory cytokines and Type I IFNs, respectively.
Paper: Baculovirus as a Tool for Gene Delivery and Gene Therapy. Chikako Ono, et al. Viruses. 2018 Sep;10(9):510. PMC6164903, F2
Pathway figure: Induction of innate immune response by viral infection
